MNXR155940: Demand for Menaquinone-8

Reaction: MK-8 [side 1] = MK-8 [side 2]
Mass and charge balanced. Transport between compartments.
Compounds:
- MK-8 (MNXM1370053; chebi:205208), C51H72O2, charge 0, SMILES CC(C)=CCCC(C)=CCCC(C)=CCCC(C)=CCCC(C)=CCCC(C)=CCCC(C)=CCCC(C)=CCC1=C(C)C(=O)C2=C(C=CC=C2)C1=O

The same reaction in each source database:
- BiGG DM_mqn8_c (Demand for Menaquinone-8): Menaquinone 8 [model boundary] = Menaquinone 8 [cytosol]
- BiGG EX_mqn8_e (Exchange of Menaquinone 8): Menaquinone 8 [model boundary] = Menaquinone 8 [extracellular]
- BiGG MK8t (Menaquinone Secretion/ Uptake (Menaquinone 8)): Menaquinone 8 [extracellular] = Menaquinone 8 [cytosol]
